Curated chemical-gene interactions, Comparative Toxicogenomics Database
Organism: Chrysemys picta

Interactions in context:
- the compound binds to and results in increased activity of THRA protein (PMID 33049310)

Compound: tetraiodothyroacetic acid (MeSH C011126)
